ANKRD33B (Homo sapiens): relations recorded in Comparative Toxicogenomics Database
This database curates links between chemicals and genes. Its gene-to-gene pairs are inferred by rule, often only because both genes are linked to the same chemical, so the cited papers may not show a direct effect.

ANKRD33B has its expression controlled by NOG [PMID 27188386]; TGFB1 [PMID 30165855].
ANKRD33B is affected by (-)-demecolcine [PMID 23649840]; 17beta-estradiol [PMID 30165855]; 4,4'-sulfonyldiphenol [PMID 31601247]; Aflatoxin B2 alpha [PMID 30157460]; Arsenic [PMID 25304211]; N(alpha)-methyl-L-tryptophan [PMID 31054353]; S-(1,2-dichlorovinyl)-L-cysteine [PMID 33725128, 35811015]; Vincristine [PMID 23649840]; acrylamide [PMID 32763439]; aflatoxin B1 [PMID 19770486, 27153756, 30157460]; all-trans-retinoic acid [PMID 23830798]; aristolochic acid A [PMID 33212167]; benzo[a]pyrene [PMID 21569818, 27901495, 32234424]; bisphenol A [PMID 31601247]; cadmium atom [PMID 35301059]; carbamazepine [PMID 25979313]; cisplatin [PMID 27594783]; dorsomorphin [PMID 27188386]; doxorubicin [PMID 19277126, 29803840]; entinostat [PMID 27188386]; ethanol [PMID 28986285]; leflunomide [PMID 28988120]; lipopolysaccharide [PMID 35811015]; mercury dibromide [PMID 26272509, 27188386]; methylmercury chloride [PMID 28001369].
ANKRD33B is affected by paracetamol [PMID 22230336, 29067470, 32479839]; phenylmercury acetate [PMID 26272509, 27188386]; sodium arsenite [PMID 29301061]; sunitinib [PMID 31533062]; triclosan [PMID 30510588]; urethane [PMID 28818685]; valproic acid [PMID 17292431, 23179753, 25979313, 28001369, 29154799].